YAT2 (SGD:S000000826)
Organism: Saccharomyces cerevisiae S288C
Type: Gene Ontology causal activity model

Annotated activities:
- YAT2 has carnitine O-acetyltransferase activity [mutant phenotype: PMID 11329169]
- YAT2 acts in alcohol metabolic process [mutant phenotype: PMID 11329169]
- YAT2 acts in carnitine metabolic process [mutant phenotype: PMID 11329169]
Other statements:
- YAT2 (located in cytoplasm) [high throughput direct assay: PMID 14562095]
- YAT2 (located in cytosol) [direct assay: PMID 18427809]